Polymyxin B
Mus musculus, Comparative Toxicogenomics Database, MeSH D011112

Polymyxin B results in decreased expression of protein:
- Csf2, Il6, Tnf (PMID 31442584)

Polymyxin B results in decreased secretion of protein:
- Ccl3 (PMID 28555929)

Polymyxin B results in increased expression of protein:
- Ptgs2 (PMID 37088170)

Interactions in context:
- Polymyxin B inhibits the reaction [[Ovalbumin co-treated with Dust] results in increased expression of CCL11 protein] (PMID 26882889)
- Polymyxin B inhibits the reaction [[Ovalbumin co-treated with Dust] results in increased expression of CCL2 protein] (PMID 26882889)
- Polymyxin B inhibits the reaction [Particulate Matter results in increased expression of CCL2 mRNA] (PMID 28555929)
- Polymyxin B inhibits the reaction [Particulate Matter results in increased secretion of CCL2 protein] (PMID 28555929)
- Polymyxin B promotes the reaction [Acetylcysteine inhibits the reaction [Particulate Matter results in increased expression of CCL2 mRNA]] (PMID 28555929)
- Polymyxin B promotes the reaction [Acetylcysteine inhibits the reaction [Particulate Matter results in increased secretion of CCL2 protein]] (PMID 28555929)
- Acetylcysteine promotes the reaction [Polymyxin B inhibits the reaction [Particulate Matter results in increased secretion of CCL3 protein]] (PMID 28555929)
- Acetylcysteine promotes the reaction [Polymyxin B results in decreased secretion of CCL3 protein] (PMID 28555929)
- Polymyxin B inhibits the reaction [Dust results in increased expression of CCL3 mRNA] (PMID 26882889)
- Polymyxin B inhibits the reaction [[Ovalbumin co-treated with Dust] results in increased expression of CCL3 protein] (PMID 26882889)
- Polymyxin B inhibits the reaction [Particulate Matter results in increased expression of CCL3 mRNA] (PMID 28555929)
- Polymyxin B inhibits the reaction [Particulate Matter results in increased secretion of CCL3 protein] (PMID 28555929)
- Polymyxin B promotes the reaction [Acetylcysteine inhibits the reaction [Particulate Matter results in increased expression of CCL3 mRNA]] (PMID 28555929)
- Polymyxin B promotes the reaction [Acetylcysteine results in decreased secretion of CCL3 protein] (PMID 28555929)
- Polymyxin B inhibits the reaction [[Ovalbumin co-treated with Dust] results in increased expression of CCL5 protein] (PMID 26882889)
- Polymyxin B inhibits the reaction [[Ovalbumin co-treated with Dust] results in increased expression of CCL7 protein] (PMID 26882889)
- Polymyxin B inhibits the reaction [Adenylate Cyclase Toxin results in increased expression of CD80 protein] (PMID 14977963)
- Polymyxin B inhibits the reaction [Adenylate Cyclase Toxin results in increased expression of CD86 protein] (PMID 14977963)
- Polymyxin B inhibits the reaction [Dextran Sulfate results in increased expression of CSF2 protein] (PMID 31442584)
- Polymyxin B inhibits the reaction [Lipopolysaccharides results in increased expression of CSF3 protein] (PMID 26790433)
- Polymyxin B promotes the reaction [Cadmium Chloride results in increased expression of CSF3 protein] (PMID 26790433)
- MYD88 protein affects the reaction [Polymyxin B promotes the reaction [Acetylcysteine inhibits the reaction [Particulate Matter results in increased secretion of CXCL1 protein]]] (PMID 28555929)
- [Polymyxin B co-treated with Particulate Matter] results in increased expression of CXCL1 protein (PMID 28555929)
- Polymyxin B inhibits the reaction [Dust results in increased expression of CXCL1 mRNA] (PMID 26882889)
- Polymyxin B inhibits the reaction [[Ovalbumin co-treated with Dust] results in increased expression of CXCL1 protein] (PMID 26882889)
- Polymyxin B inhibits the reaction [Particulate Matter results in increased secretion of CXCL1 protein] (PMID 28555929)
- Polymyxin B promotes the reaction [Acetylcysteine inhibits the reaction [Particulate Matter results in increased secretion of CXCL1 protein]] (PMID 28555929)
- Polymyxin B inhibits the reaction [Alpha-Amanitin results in decreased expression of GAPDH mRNA] (PMID 26385100)
- [Polymyxin B co-treated with Methylprednisolone] inhibits the reaction [Alpha-Amanitin results in increased expression of GPT protein] (PMID 30891624)
- Polymyxin B inhibits the reaction [Alpha-Amanitin results in increased expression of GPT protein] (PMID 30891624)
- GPX4 protein inhibits the reaction [Polymyxin B results in increased expression of PTGS2 protein] (PMID 37354967)
- Polymyxin B inhibits the reaction [Acetylcysteine inhibits the reaction [Particulate Matter results in increased expression of HMOX1 mRNA]] (PMID 28555929)
- Polymyxin B inhibits the reaction [Adenylate Cyclase Toxin results in increased expression of IL10 protein] (PMID 14977963)
- Polymyxin B inhibits the reaction [[Ovalbumin co-treated with Dust] results in increased expression of [IL12A protein binds to IL12B protein]] (PMID 26882889)
- Polymyxin B inhibits the reaction [Lipopolysaccharides results in increased secretion of IL12B protein] (PMID 9278343)
- Polymyxin B inhibits the reaction [[Ovalbumin co-treated with Dust] results in increased expression of IL13 protein] (PMID 26882889)
- Polymyxin B inhibits the reaction [Dust results in increased expression of IL1B mRNA] (PMID 26882889)
- Polymyxin B inhibits the reaction [[Ovalbumin co-treated with Dust] results in increased expression of IL1B protein] (PMID 26882889)
- Polymyxin B inhibits the reaction [Particulate Matter results in increased expression of IL1B mRNA] (PMID 27393915)
- Polymyxin B inhibits the reaction [[Ovalbumin co-treated with Dust] results in increased expression of IL5 protein] (PMID 26882889)
- Dextran Sulfate inhibits the reaction [Polymyxin B results in decreased expression of IL6 protein] (PMID 31442584)
- MYD88 protein affects the reaction [Polymyxin B promotes the reaction [Acetylcysteine inhibits the reaction [Particulate Matter results in increased secretion of IL6 protein]]] (PMID 28555929)
- Polymyxin B inhibits the reaction [Dextran Sulfate results in increased expression of IL6 protein] (PMID 31442584)
- Polymyxin B inhibits the reaction [Dust results in increased expression of IL6 mRNA] (PMID 26882889)
- Polymyxin B inhibits the reaction [Lipopolysaccharides results in increased expression of IL6 mRNA] (PMID 12185005)
- Polymyxin B inhibits the reaction [Lipopolysaccharides results in increased expression of IL6 protein] (PMID 31442584)
- Polymyxin B inhibits the reaction [[Ovalbumin co-treated with Dust] results in increased expression of IL6 protein] (PMID 26882889)
- Polymyxin B inhibits the reaction [Particulate Matter results in increased secretion of IL6 protein] (PMID 28555929)
- Polymyxin B promotes the reaction [Acetylcysteine inhibits the reaction [Particulate Matter results in increased secretion of IL6 protein]] (PMID 28555929)
- Acetylcysteine promotes the reaction [Polymyxin B inhibits the reaction [Particulate Matter results in increased phosphorylation of MAPK1 protein]] (PMID 28555929)
- Polymyxin B inhibits the reaction [Particulate Matter results in increased phosphorylation of MAPK1 protein] (PMID 28555929)
- Acetylcysteine promotes the reaction [Polymyxin B inhibits the reaction [Particulate Matter results in increased phosphorylation of MAPK3 protein]] (PMID 28555929)
- Polymyxin B inhibits the reaction [Particulate Matter results in increased phosphorylation of MAPK3 protein] (PMID 28555929)
- [Polymyxin B co-treated with Methylprednisolone] inhibits the reaction [Alpha-Amanitin results in increased activity of MPO protein] (PMID 30891624)
- Polymyxin B inhibits the reaction [Alpha-Amanitin results in increased activity of MPO protein] (PMID 30891624)
- MRGPRB2 protein results in increased susceptibility to Polymyxin B (PMID 31132327)
- MYD88 protein affects the reaction [[Particulate Matter co-treated with Acetylcysteine co-treated with Polymyxin B] results in increased secretion of MYD88 protein] (PMID 28555929)
- MYD88 protein affects the reaction [Polymyxin B promotes the reaction [Acetylcysteine inhibits the reaction [Particulate Matter results in increased secretion of TNF protein]]] (PMID 28555929)
- [Particulate Matter co-treated with Acetylcysteine co-treated with Polymyxin B] results in increased secretion of MYD88 protein (PMID 28555929)
- [Particulate Matter co-treated with Polymyxin B] results in increased secretion of MYD88 protein (PMID 28555929)
- Polymyxin B inhibits the reaction [Lipopolysaccharides results in increased expression of NOS2 protein] (PMID 23500011)
- baicalein inhibits the reaction [Polymyxin B results in increased expression of PTGS2 protein] (PMID 37354967)
- ferrostatin-1 inhibits the reaction [Polymyxin B results in increased expression of PTGS2 protein] (PMID 37088170)
- Polymyxin B affects the reaction [Particulate Matter results in increased expression of PTGS2 mRNA] (PMID 28555929)
- Polymyxin B inhibits the reaction [Lipopolysaccharides results in increased expression of PTGS2 protein] (PMID 23500011)
- Polymyxin B inhibits the reaction [Particulate Matter results in increased expression of PTGS2 mRNA] (PMID 27393915)
- Polymyxin B promotes the reaction [Acetylcysteine inhibits the reaction [Particulate Matter results in increased expression of PTGS2 mRNA]] (PMID 28555929)
- Dextran Sulfate inhibits the reaction [Polymyxin B results in decreased expression of TNF protein] (PMID 31442584)
- Polymyxin B inhibits the reaction [Dextran Sulfate results in increased expression of TNF protein] (PMID 31442584)
- Polymyxin B inhibits the reaction [Dust results in increased expression of TNF mRNA] (PMID 26882889)
- Polymyxin B inhibits the reaction [Lipopolysaccharides results in increased expression of TNF mRNA] (PMID 12185005)
- Polymyxin B inhibits the reaction [Lipopolysaccharides results in increased expression of TNF protein] (PMID 31442584)
- Polymyxin B inhibits the reaction [Particulate Matter results in increased expression of TNF mRNA] (PMID 28555929)
- Polymyxin B inhibits the reaction [Particulate Matter results in increased expression of TNF protein] (PMID 28555929)
- Polymyxin B inhibits the reaction [Particulate Matter results in increased secretion of TNF protein] (PMID 28555929)
- Polymyxin B promotes the reaction [Acetylcysteine inhibits the reaction [Particulate Matter results in increased secretion of TNF protein]] (PMID 28555929)

Effects on cell and tissue processes:
- [Methylprednisolone co-treated with Polymyxin B] inhibits the reaction [Alpha-Amanitin results in decreased adult feeding behavior] (PMID 30891624)
- Polymyxin B inhibits the reaction [Alpha-Amanitin results in decreased adult feeding behavior] (PMID 30891624)
- baicalein inhibits the reaction [Polymyxin B results in decreased cell redox homeostasis], in Kidney (PMID 37354967)
- ferrostatin-1 inhibits the reaction [Polymyxin B results in decreased cell redox homeostasis], in Kidney (PMID 37088170)
- GPX4 protein inhibits the reaction [Polymyxin B results in decreased cell redox homeostasis], in Kidney (PMID 37354967)
- Polymyxin B results in decreased cell redox homeostasis, in Kidney (PMID 37088170, 37354967)
- [MRGPRB2 protein results in increased susceptibility to Polymyxin B] which affects cellular calcium ion homeostasis, in HEK293 Cells, Intracellular Space (PMID 31132327)
- baicalein inhibits the reaction [Polymyxin B results in decreased cellular iron ion homeostasis], in Kidney (PMID 37354967)
- ferrostatin-1 inhibits the reaction [Polymyxin B results in decreased cellular iron ion homeostasis], in Kidney (PMID 37088170)
- Polymyxin B results in decreased cellular iron ion homeostasis, in Kidney (PMID 37088170, 37354967)
- Polymyxin B results in increased histamine secretion by mast cell, in Blood (PMID 31132327)
- [Polymyxin B co-treated with Methylprednisolone] inhibits the reaction [Alpha-Amanitin results in increased inflammatory response], in Kidney (PMID 30891624)
- Polymyxin B inhibits the reaction [Alpha-Amanitin results in increased inflammatory response], in Kidney (PMID 30891624)
- Polymyxin B inhibits the reaction [[Ovalbumin co-treated with Dust] results in increased lymphocyte chemotaxis], in Lung (PMID 26882889)
- [Methylprednisolone co-treated with Polymyxin B] inhibits the reaction [Alpha-Amanitin results in increased necrotic cell death], in Liver (PMID 30891624)
- Polymyxin B inhibits the reaction [Alpha-Amanitin results in increased necrotic cell death], in Liver (PMID 30891624)
- Polymyxin B inhibits the reaction [Alpha-Amanitin results in increased necrotic cell death], in Kidney Tubules (PMID 30891624)
- [Acetylcysteine co-treated with Polymyxin B] inhibits the reaction [Particulate Matter results in increased neutrophil migration], in Lung (PMID 28555929)
- Polymyxin B inhibits the reaction [Lipopolysaccharides results in increased nitric oxide biosynthetic process], in Bone Marrow, Dendritic Cells, Cells, Cultured (PMID 25019244)
- Polymyxin B inhibits the reaction [[Ovalbumin co-treated with Dust] results in increased positive regulation of eosinophil extravasation], in Lung (PMID 26882889)
- Polymyxin B inhibits the reaction [[Ovalbumin co-treated with Dust] results in increased positive regulation of humoral immune response mediated by circulating immunoglobulin], in Lung (PMID 26882889)
- Polymyxin B inhibits the reaction [Particulate Matter results in increased positive regulation of inflammatory response], in RAW 264.7 Cells (PMID 27393915)
- Polymyxin B inhibits the reaction [[Ovalbumin co-treated with Dust] results in increased positive regulation of macrophage chemotaxis], in Lung (PMID 26882889)
- Polymyxin B inhibits the reaction [Alpha-Amanitin results in increased positive regulation of necrotic cell death], in Liver (PMID 26385100)
- Polymyxin B inhibits the reaction [Alpha-Amanitin results in increased positive regulation of necrotic cell death], in Kidney (PMID 26385100)
- Polymyxin B inhibits the reaction [[Ovalbumin co-treated with Dust] results in increased positive regulation of neutrophil extravasation], in Lung (PMID 26882889)
- Polymyxin B inhibits the reaction [Particulate Matter results in increased positive regulation of NF-kappaB transcription factor activity], in RAW 264.7 Cells (PMID 27393915)
- Polymyxin B inhibits the reaction [Alpha-Amanitin results in decreased positive regulation of RNA biosynthetic process], in Liver (PMID 26385100)
- Polymyxin B inhibits the reaction [Alpha-Amanitin results in decreased positive regulation of RNA biosynthetic process], in Kidney (PMID 26385100)
- Polymyxin B inhibits the reaction [[Dextran Sulfate results in increased prostaglandin biosynthetic process] which results in increased abundance of Dinoprostone], in Colon (PMID 31442584)
- Polymyxin B results in decreased prostaglandin biosynthetic process, in Colon (PMID 31442584)
- [Polymyxin B results in decreased prostaglandin biosynthetic process] which results in decreased abundance of Dinoprostone, in Colon (PMID 31442584)
- [Methylprednisolone co-treated with Polymyxin B] inhibits the reaction [Alpha-Amanitin results in increased protein oxidation], in Liver (PMID 30891624)
- [Polymyxin B co-treated with Methylprednisolone] inhibits the reaction [Alpha-Amanitin results in increased protein oxidation], in Kidney (PMID 30891624)
- Polymyxin B inhibits the reaction [Alpha-Amanitin results in increased protein oxidation], in Liver (PMID 26385100, 30891624)
- Polymyxin B inhibits the reaction [Alpha-Amanitin results in increased protein oxidation], in Kidney (PMID 30891624)
- Polymyxin B inhibits the reaction [Lipopolysaccharides results in increased T cell proliferation], in Bone Marrow, T-Lymphocytes (PMID 22160305)
- [Methylprednisolone co-treated with Polymyxin B] inhibits the reaction [Alpha-Amanitin results in increased vacuole organization], in Liver, Cytoplasm (PMID 30891624)
- [Methylprednisolone co-treated with Polymyxin B] inhibits the reaction [Alpha-Amanitin results in increased vacuole organization], in Kidney (PMID 30891624)
- Polymyxin B inhibits the reaction [Alpha-Amanitin results in increased vacuole organization], in Liver, Cytoplasm (PMID 30891624)
- Polymyxin B inhibits the reaction [Alpha-Amanitin results in increased vacuole organization], in Kidney (PMID 30891624)
